GRB14 (Homo sapiens): relations recorded in Comparative Toxicogenomics Database
Pathway Commons computed the links between genes from records about chemicals. Many just mean that two genes share a chemical or a treatment in the cited papers.

GRB14 changes the state of AHR [PMID 18180859, 27281273, 29724254, 32376357]; AR [PMID 12970580, 24555532, 27281273]; AREG [PMID 22820758, 23159501, 23548138, 27281273]; ATF6 [PMID 19675143, 20554909, 27281273]; BAK1 [PMID 27281273, 28189646]; BCL2L1 [PMID 27281273, 28189646]; BID [PMID 12576300, 17265450, 27281273]; CASP1 [PMID 27281273, 28814068, 30878009, 31313453, 31836503, 33159583 and 2 more]; CASP3 [PMID 16946128, 20554909, 26472149, 26867688, 27187980, 27281273 and 10 more]; CASP9 [PMID 19675143, 26867688, 27281273, 32985769, 34718062]; CCL2 [PMID 10359894, 10919993, 17618502, 20026096, 20801209, 21652769 and 4 more]; CCL5 [PMID 10359894, 10919993, 27281273, 32487172]; CDKN2A [PMID 27281273, 31551408]; CRP [PMID 19675143, 27281273]; CSF2 [PMID 10051702, 10645887, 11694458, 17618502, 19460412, 20801209 and 6 more]; CSF3 [PMID 20026096, 27281273]; CXCL1 [PMID 23638009, 25219656, 27281273, 27377055, 28555929, 31822346]; CXCL8 [PMID 10051702, 10359894, 10919993, 15744755, 17450221, 17618502 and 30 more]; CYP1A1 [PMID 18180859, 27281273, 29724254, 32376357]; DNMT1 [PMID 27281273, 31551408]; DNMT3B [PMID 27281273, 31551408]; EP300 [PMID 17395887, 27281273]; EREG [PMID 27281273, 29703138]; ESR1 [PMID 15253042, 27281273]; EZH2 [PMID 27281273, 31551408].
GRB14 changes the state of FGF2 [PMID 27281273, 31026735]; HSPA1A [PMID 19675143, 27281273]; IFNG [PMID 19159656, 27281273, 28253935, 29202419, 32620109]; IL10 [PMID 17618502, 23638009, 26588473, 27281273, 32620109]; IL13 [PMID 27281273, 32725971, 36549504]; IL17A [PMID 27281273, 31086988, 35670047]; IL18 [PMID 17630318, 27281273]; IL1A [PMID 21818627, 23962744, 27281273, 28341207, 29103985]; IL1B [PMID 15744755, 17618502, 18406506, 18700232, 20026096, 20801209 and 17 more]; IL24 [PMID 27281273, 29703138]; IL4 [PMID 19159656, 23618096, 27281273]; IL5 [PMID 26588473, 27281273, 32725971]; IL6 [PMID 11216681, 15744755, 17301066, 17450221, 17618502, 17630318 and 40 more]; IL7 [PMID 20026096, 27281273]; KDM2A [PMID 27281273, 31551408]; LYZ [PMID 27281273, 31301536]; MMP1 [PMID 19337515, 27281273, 29731195]; MMP2 [PMID 26179980, 27281273, 29559844]; MMP9 [PMID 27281273, 29716632, 35247514]; MUC5AC [PMID 27281273, 29787794]; NFKB1 [PMID 16890772, 27281273]; NOTCH1 [PMID 27281273, 33159583]; PARP1 [PMID 27187980, 27281273, 35303175]; PDGFB [PMID 27281273, 28189646]; PTGS2 [PMID 17395887, 27281273].
GRB14 changes the state of PTK2 [PMID 16946128, 17680010, 19573573, 22273695, 24139157, 26989813 and 2 more]; RELA [PMID 16890772, 21665565, 27281273]; TET1 [PMID 27281273, 31551408]; TGFA [PMID 22820758, 24555532, 27281273]; TGFB1 [PMID 11216681, 15744755, 27281273]; TIMP1 [PMID 27281273, 29716632, 31743964]; TNF [PMID 8886760, 10919993, 15613243, 15744755, 16705808, 17301066 and 26 more]; TSLP [PMID 18049884, 27281273, 31743964]; VEGFA [PMID 17630318, 27281273, 29703138, 31026735].
GRB14 has its expression controlled by INS [PMID 28628672]; NOG [PMID 27188386].
GRB14 is affected by 17beta-estradiol [PMID 16202921, 19619570, 20106945, 21826169, 31614463]; 2,3,7,8-tetrachlorodibenzodioxine [PMID 19619570, 19770486, 20106945, 21215274, 21354282]; 2-palmitoylglycerol [PMID 37199045]; 3-isobutyl-1-methyl-7H-xanthine [PMID 28628672]; 8-Br-cAMP [PMID 22079614]; Arsenic [PMID 25304211]; CGP 52608 [PMID 28238834]; Copper [PMID 20971185]; aflatoxin B1 [PMID 20106945, 22100608]; all-trans-retinoic acid [PMID 21934132, 23724009]; aristolochic acid A [PMID 33212167]; azathioprine [PMID 22623647]; benzo[a]pyrene [PMID 19770486, 21569818, 27901495, 32234424]; bisphenol A [PMID 21826169, 25181051, 28628672]; carbamazepine [PMID 25979313]; cyclosporin A [PMID 19770486, 20106945, 25562108, 27989131]; deguelin [PMID 33512557]; dexamethasone [PMID 28628672]; dorsomorphin [PMID 27188386]; entinostat [PMID 26272509, 27188386]; fonofos [PMID 22847954]; indometacin [PMID 28628672]; nickel atom [PMID 24768652, 25583101]; paracetamol [PMID 21420995]; parathion [PMID 22847954].
GRB14 is affected by perfluorooctane-1-sulfonic acid [PMID 27153767]; phenobarbital [PMID 35881160]; quercetin [PMID 15309432, 21632981]; silicon dioxide [PMID 25895662]; sodium arsenite [PMID 29301061, 29361514]; terbufos [PMID 22847954]; trichostatin A [PMID 24935251]; triclosan [PMID 30510588]; tris(2-butoxyethyl) phosphate [PMID 29024780]; valproic acid [PMID 17963808, 21427059, 23179753, 23527032, 24935251, 25979313 and 4 more]; zoledronic acid [PMID 24714768].
GRB14 is in a complex with RORA.